Hierarchy: Reaction Class (part 3 of 6)
KEGG BRITE hierarchy br08204

[2. Transferase reactions]
      RC01241
    2.1.1.15
      RC00003
      RC00460
    2.1.1.16
      RC00003
      RC00181
      RC00496
      RC00926
    2.1.1.17
      RC00003
      RC00060
    2.1.1.18
      RC00003
      RC02123
    2.1.1.19
      RC00113
      RC00124
    2.1.1.20
      RC00003
      RC00060
    2.1.1.21
      RC00554
    2.1.1.22
      RC00003
      RC00333
    2.1.1.25
      RC00003
      RC00392
    2.1.1.26
      RC00003
      RC00392
    2.1.1.27
      RC00003
      RC00060
    2.1.1.28
      RC00003
      RC00060
    2.1.1.33
      RC00003
      RC00336
    2.1.1.34
      RC00003
      RC00466
    2.1.1.35
      RC00003
      RC00332
    2.1.1.37
      RC00003
      RC00332
    2.1.1.38
      RC00003
      RC00392
    2.1.1.39
      RC00003
      RC00466
    2.1.1.40
      RC00003
      RC00466
    2.1.1.41
      RC00003
      RC01154
    2.1.1.42
      RC00003
      RC00392
    2.1.1.44
      RC00003
      RC00190
      RC01155
      RC02136
      RC02308
    2.1.1.45
      RC00219
      RC00332
    2.1.1.46
      RC00003
      RC00392
    2.1.1.47
      RC00003
      RC00631
    2.1.1.49
      RC00003
      RC00060
      RC00181
      RC01536
    2.1.1.50
      RC00003
      RC00460
    2.1.1.53
      RC00003
      RC00060
    2.1.1.54
      RC00219
      RC00332
    2.1.1.56
      RC00003
      RC00336
    2.1.1.57
      RC00003
      RC00466
    2.1.1.59
      RC00003
      RC00060
      RC00181
      RC00496
    2.1.1.60
      RC00003
      RC00060
      RC00181
      RC00496
    2.1.1.61
      RC00003
      RC00060
    2.1.1.62
      RC00003
      RC00335
    2.1.1.63
      RC00035
      RC03122
    2.1.1.64
      RC00003
      RC00392
      RC01895
    2.1.1.65
      RC00003
      RC00392
    2.1.1.67
      RC00003
      RC00980
      RC02277
    2.1.1.68
      RC00003
      RC00392
    2.1.1.69
      RC00003
      RC00392
    2.1.1.70
      RC00003
      RC00392
    2.1.1.71
      RC00003
      RC00181
      RC00496
    2.1.1.72
      RC00003
      RC00335
    2.1.1.74
      RC00022
      RC00332
    2.1.1.75
      RC00003
      RC00392
    2.1.1.76
      RC00003
      RC00392
    2.1.1.77
      RC00003
      RC00460
    2.1.1.78
      RC00003
      RC00392
    2.1.1.79
      RC00003
      RC00927
    2.1.1.80
      RC00003
      RC00460
    2.1.1.82
      RC00003
      RC00392
    2.1.1.83
      RC00003
      RC00392
    2.1.1.84
      RC00003
      RC00392
    2.1.1.85
      RC00003
      RC00655
    2.1.1.87
      RC00003
      RC00484
    2.1.1.88
      RC00003
      RC00392
    2.1.1.89
      RC00003
      RC00392
    2.1.1.90
      RC00035
      RC01144
      RC01145
      RC02440
    2.1.1.91
      RC00003
      RC01094
    2.1.1.94
      RC00003
      RC00392
    2.1.1.95
      RC00003
      RC01662
    2.1.1.96
      RC00003
      RC00124
      RC02501
    2.1.1.97
      RC00003
      RC00332
    2.1.1.98
      RC00003
      RC00190
      RC01155
      RC02136
      RC02308
    2.1.1.99
      RC00003
      RC00113
    2.1.1.100
      RC00003
      RC00460
    2.1.1.101
      RC00003
      RC00466
    2.1.1.102
      RC00003
      RC00466
    2.1.1.103
      RC00003
      RC00060
      RC00181
      RC00496
    2.1.1.104
      RC00003
      RC00392
    2.1.1.105
      RC00003
      RC00392
    2.1.1.106
      RC00003
      RC01144
      RC02140
    2.1.1.107
      RC00003
      RC00871
      RC01036
      RC01777
      RC01778
    2.1.1.108
      RC00003
      RC00392
    2.1.1.109
      RC00003
      RC00392
    2.1.1.110
      RC00003
      RC00392
    2.1.1.111
      RC00003
      RC00335
    2.1.1.112
      RC00003
      RC00466
    2.1.1.113
      RC00003
      RC00335
    2.1.1.114
      RC00003
      RC00392
    2.1.1.115
      RC00003
      RC01198
    2.1.1.116
      RC00003
      RC00392
    2.1.1.117
      RC00003
      RC00392
    2.1.1.118
      RC00003
      RC00392
    2.1.1.119
      RC00003
      RC00392
    2.1.1.120
      RC00003
      RC00392
    2.1.1.121
      RC00003
      RC00392
    2.1.1.122
      RC00003
      RC01197
    2.1.1.123
      RC00003
      RC00347
    2.1.1.127
      RC01974
    2.1.1.128
      RC00003
      RC00392
    2.1.1.129
      RC00003
      RC00466
    2.1.1.130
      RC00003
      RC01035
    2.1.1.131
      RC00003
      RC01293
      RC03471
    2.1.1.132
      RC00003
      RC01279
    2.1.1.133
      RC00003
      RC01294
    2.1.1.136
      RC00003
      RC00392
    2.1.1.139
      RC00003
      RC00466
    2.1.1.140
      RC00003
      RC01198
    2.1.1.141
      RC00003
      RC00460
    2.1.1.142
      RC02680
    2.1.1.143
      RC00003
      RC01470
    2.1.1.144
      RC00003
      RC00460
    2.1.1.145
      RC00003
      RC00460
    2.1.1.146
      RC00003
      RC00392
    2.1.1.147
      RC00003
      RC01955
    2.1.1.148
      RC00022
      RC00332
    2.1.1.150
      RC00003
      RC00392
    2.1.1.151
      RC00003
      RC01662
    2.1.1.152
      RC00003
      RC00923
      RC02890
    2.1.1.153
      RC00003
      RC00392
    2.1.1.154
      RC00003
      RC00392
    2.1.1.155
      RC00003
      RC00392
    2.1.1.156
      RC00003
      RC00060
      RC00181
      RC03038
    2.1.1.157
      RC00003
      RC00181
      RC00496
      RC03040
    2.1.1.158
      RC00003
      RC00336
    2.1.1.159
      RC00003
      RC00334
    2.1.1.160
      RC00003
      RC00334
    2.1.1.161
      RC00003
      RC00496
    2.1.1.162
      RC00003
      RC00060
      RC00181
      RC00496
      RC01974
    2.1.1.163
      RC00003
      RC01662
    2.1.1.164
      RC00003
      RC00466
    2.1.1.165
      RC00003
    2.1.1.169
      RC00003
      RC00392
      RC02394
    2.1.1.171
      RC00003
    2.1.1.172
      RC00003
    2.1.1.173
      RC00003
    2.1.1.174
      RC00003
    2.1.1.175
      RC00003
      RC00392
      RC01558
    2.1.1.181
      RC00003
      RC00335
    2.1.1.182
      RC00003
      RC03257
    2.1.1.183
      RC00003
      RC03257
    2.1.1.184
      RC00003
      RC03257
    2.1.1.187
      RC00003
    2.1.1.188
      RC00003
    2.1.1.195
      RC00003
      RC02051
    2.1.1.196
      RC00003
      RC02054
    2.1.1.197
      RC00003
      RC00460
    2.1.1.201
      RC00003
      RC01253
      RC01662
    2.1.1.202
      RC00003
      RC00332
    2.1.1.203
      RC00003
      RC00332
    2.1.1.204
      RC00003
      RC00332
    2.1.1.210
      RC00003
      RC02082
    2.1.1.212
      RC00003
      RC00392
    2.1.1.222
      RC00003
      RC00392
    2.1.1.228
      RC00003
      RC00334
    2.1.1.231
      RC00003
      RC00392
    2.1.1.232
      RC00003
      RC00392
    2.1.1.234
      RC00003
      RC01515
    2.1.1.235
      RC00003
      RC01515
    2.1.1.236
      RC00003
      RC01515
    2.1.1.237
      RC00003
      RC00466
    2.1.1.238
      RC00003
      RC00466
    2.1.1.239
      RC00003
      RC00466
    2.1.1.240
      RC00003
      RC00392
      RC01558
    2.1.1.241
      RC00003
      RC00392
    2.1.1.243
      RC00003
      RC02735
    2.1.1.245
      RC00113
      RC01144
    2.1.1.246
      RC00035
      RC01144
      RC02440
    2.1.1.247
      RC00035
      RC00556
      RC00732
      RC01144
      RC02984
      RC02985
      RC02986
    2.1.1.248
      RC00035
      RC01144
      RC02985
    2.1.1.249
      RC00035
      RC00556
      RC01144
      RC02986
    2.1.1.250
      RC00035
      RC00732
      RC01144
      RC02984
    2.1.1.251
      RC00035
      RC01144
    2.1.1.252
      RC01144
      RC02987
    2.1.1.253
      RC00035
      RC01144
    2.1.1.254
      RC00003
      RC01324
    2.1.1.255
      RC00003
      RC02736
    2.1.1.258
      RC00004
      RC00113
      RC01144
      RC02871
      RC02977
    2.1.1.261
      RC00003
      RC00190
    2.1.1.262
      RC00003
      RC02680
      RC03070
    2.1.1.263
      RC00003
      RC02680
      RC03070
    2.1.1.267
      RC00003
      RC00392
    2.1.1.269
      RC00113
      RC00347
    2.1.1.270
      RC00003
      RC00392
    2.1.1.271
      RC00003
      RC02049
    2.1.1.272
      RC03479
    2.1.1.273
      RC00003
      RC00460
    2.1.1.274
      RC00003
      RC00460
    2.1.1.275
      RC00003
      RC00460
    2.1.1.276
      RC00003
      RC00460
    2.1.1.277
      RC00003
      RC00460
    2.1.1.278
      RC00003
      RC00460
    2.1.1.279
      RC00003
      RC00392
    2.1.1.280
      RC00347
      RC01241
    2.1.1.281
      RC00003
      RC00631
    2.1.1.282
      RC00003
      RC00334
    2.1.1.283
      RC00003
      RC00392
    2.1.1.284
      RC00003
      RC01662
    2.1.1.285
      RC00003
      RC00466
    2.1.1.286
      RC00003
      RC03171
    2.1.1.287
      RC00003
      RC03171
    2.1.1.288
      RC00003
      RC00460
    2.1.1.289
      RC00003
      RC02053
    2.1.1.290
      RC00003
      RC00460
    2.1.1.291
      RC00003
      RC00392
    2.1.1.292
      RC00003
      RC00392
    2.1.1.293
      RC00003
      RC00392
    2.1.1.294
      RC00003
      RC03220
    2.1.1.295
      RC00003
      RC01662
    2.1.1.296
      RC00003
      RC00466
    2.1.1.297
      RC00003
      RC03279
    2.1.1.298
      RC00003
      RC03279
    2.1.1.300
      RC00003
      RC03227
    2.1.1.302
      RC00003
      RC00392
    2.1.1.303
      RC00003
      RC00392
    2.1.1.304
      RC00003
      RC00332
    2.1.1.305
      RC00003
      RC00466
    2.1.1.306
      RC00003
      RC00466
    2.1.1.307
      RC00003
      RC00466
    2.1.1.308
      RC00003
      RC01144
      RC02370
    2.1.1.314
      RC00003
      RC03382
    2.1.1.315
      RC00003
      RC01746
    2.1.1.316
      RC00003
      RC01895
    2.1.1.317
      RC00003
      RC03385
    2.1.1.319
      RC00003
      RC02120
      RC03388
      RC03390
    2.1.1.320
      RC00003
      RC02120
      RC03389
      RC03391
    2.1.1.321
      RC00003
      RC02120
    2.1.1.322
      RC00003
      RC00614
    2.1.1.323
      RC00392
    2.1.1.324
      RC00003
      RC01515
      RC02262
      RC03440
    2.1.1.325
      RC00003
      RC00460
    2.1.1.326
      RC00003
      RC01144
      RC02376
    2.1.1.327
      RC03466
    2.1.1.328
      RC03467
    2.1.1.329
      RC01662
    2.1.1.330
      RC00392
    2.1.1.331
      RC03457
    2.1.1.332
      RC03458
      RC03459
    2.1.1.333
      RC00003
      RC01662
    2.1.1.334
      RC02653
    2.1.1.335
      RC00003
      RC01515
      RC02262
      RC03440
    2.1.1.336
      RC00392
    2.1.1.337
      RC00003
      RC02349
    2.1.1.338
      RC00392
    2.1.1.339
      RC00003
      RC00392
    2.1.1.340
      RC00060
      RC00181
      RC03038
    2.1.1.341
      RC00113
      RC00392
    2.1.1.343
      RC00003
      RC00335
      RC01451
      RC03257
    2.1.1.344
      RC00003
      RC00060
      RC00181
      RC00496
      RC01974
    2.1.1.345
      RC00060
      RC00181
      RC03038
    2.1.1.346
      RC00003
    2.1.1.347
      RC00003
      RC02082
    2.1.1.348
      RC00003
      RC00335
    2.1.1.349
      RC00003
      RC00334
      RC03531
    2.1.1.350
      RC00332
    2.1.1.351
      RC00460
    2.1.1.352
      RC00392
    2.1.1.353
      RC00392
    2.1.1.354
      RC00003
      RC00060
      RC00181
      RC00496
    2.1.1.355
      RC00003
      RC00060
      RC00181
      RC00496
    2.1.1.356
      RC00003
      RC00060
      RC00181
      RC00496
    2.1.1.357
      RC00003
      RC00060
      RC00181
    2.1.1.359
      RC00003
      RC00060
      RC00181
      RC00496
    2.1.1.360
      RC00003
      RC00060
      RC00181
      RC00496
    2.1.1.361
      RC00003
      RC00060
    2.1.1.362
      RC00003
      RC00181
    2.1.1.364
      RC00003
      RC00060
    2.1.1.366
      RC00003
      RC00496
    2.1.1.367
      RC00003
      RC00060
    2.1.1.368
      RC00003
      RC00060
      RC00181
    2.1.1.369
      RC00003
      RC00060
    2.1.1.370
      RC00003
      RC00060
      RC00181
    2.1.1.371
      RC00003
      RC00060
      RC00181
    2.1.1.372
      RC00003
      RC00060
      RC00181
      RC00496
    2.1.1.373
      RC00347
    2.1.1.376
      RC00496
      RC01144
    2.1.1.377
      RC00035
      RC01144
    2.1.1.378
      RC00113
      RC01144
      RC02871
    2.1.1.379
      RC00003
    2.1.1.382
      RC00392
      RC01144
    2.1.1.384
      RC00113
    2.1.1.385
      RC00113
      RC01144
      RC02871
    2.1.1.388
      RC02349
    2.1.1.389
      RC00113
      RC01144
      RC02871
    2.1.1.390
      RC00003
      RC01144
      RC03408
    2.1.1.392
      RC00003
      RC00113
    2.1.1.394
      RC00003
      RC01144
      RC03265
      RC03266
    2.1.1.395
      RC00392
    2.1.1.396
      RC00392
    2.1.1.397
      RC00392
    2.1.1.405
      RC00392
    2.1.1.-
      RC00003
      RC00060
      RC00113
      RC00181
      RC00190
      RC00332
      RC00333
      RC00392
      RC00460
      RC00466
      RC01244
      RC01324
      RC01404
      RC01515
      RC01545
      RC01558
      RC01662
      RC02248
      RC02262
      RC02394
      RC02500
      RC02842
      RC03000
      RC03148
      RC03265
      RC03266
      RC03407
      RC03543
  2.1.2 Hydroxymethyl-, formyl- and related transferases
    2.1.2.1
      RC00022
      RC00112
      RC01583
      RC02958
    2.1.2.2
      RC00026
      RC00197
      RC01128
    2.1.2.3
      RC00026
      RC00263
    2.1.2.4
      RC00223
      RC00776
    2.1.2.5
      RC00165
      RC00221
      RC00223
      RC00870
    2.1.2.7
      RC00022
      RC00472
    2.1.2.8
      RC00022
      RC00209
    2.1.2.9
      RC00026
      RC00165
    2.1.2.10
      RC00022
      RC00069
      RC00183
    2.1.2.11
      RC00022
      RC00200
      RC00471
    2.1.2.13
      RC00026
      RC01575
    2.1.2.14
      RC00026
  2.1.3 Carboxy- and carbamoyltransferases
    2.1.3.1
      RC00040
      RC00097
    2.1.3.2
      RC00064
      RC02850
    2.1.3.3
      RC00096
    2.1.3.5
      RC00811
      RC02850
    2.1.3.6
      RC00096
    2.1.3.7
      RC00041
    2.1.3.8
      RC00096
    2.1.3.9
      RC00096
    2.1.3.10
      RC00040
      RC00253
    2.1.3.11
      RC00096
    2.1.3.12
      RC00055
    2.1.3.15
      RC00040
      RC00253
    2.1.3.16
      RC00064
    2.1.3.-
      RC00055
      RC02840
  2.1.4 Amidinotransferases
    2.1.4.1
      RC00024
      RC02749
    2.1.4.2
      RC00024
      RC00939
    2.1.4.3
      RC00024
  2.1.5 Methylenetransferases
    2.1.5.1
      RC00022
      RC03518
2.2 Transferring aldehyde or ketonic groups
  2.2.1 Transketolases and transaldolases
    2.2.1.1
      RC00027
      RC00032
      RC00226
      RC00571
      RC01560
    2.2.1.2
      RC00439
      RC00604
    2.2.1.3
      RC00027
      RC00032
      RC00130
    2.2.1.4
      RC00571
      RC02641
    2.2.1.5
      RC00309
    2.2.1.6
      RC00027
      RC00106
      RC01192
      RC02744
      RC02893
    2.2.1.7
      RC00032
    2.2.1.8
      RC00372
      RC00721
    2.2.1.9
      RC02186
    2.2.1.10
      RC00721
      RC02301
    2.2.1.11
      RC00439
      RC02301
      RC03034
    2.2.1.12
      RC03367
    2.2.1.14
      RC00439
    2.2.1.15
      RC00226
      RC00919
2.3 Acyltransferases
  2.3.1 Transferring groups other than aminoacyl groups
    2.3.1.1
      RC00004
      RC00064
    2.3.1.2
      RC00004
      RC00965
    2.3.1.3
      RC00004
      RC00166
    2.3.1.4
      RC00004
      RC00166
    2.3.1.5
      RC00004
      RC00416
      RC00962
      RC02961
      RC03504
    2.3.1.6
      RC00004
      RC00041
    2.3.1.7
      RC00004
      RC00037
    2.3.1.8
      RC00004
      RC02746
      RC02816
    2.3.1.9
      RC00004
      RC00326
      RC00405
    2.3.1.10
      RC00004
    2.3.1.11
      RC00004
    2.3.1.12
      RC00004
      RC02857
    2.3.1.13
      RC00004
      RC00096
    2.3.1.14
      RC00004
      RC00064
      RC02867
    2.3.1.15
      RC00004
      RC00039
      RC00041
    2.3.1.16
      RC00004
      RC00326
      RC00405
      RC02728
      RC02898
      RC02955
    2.3.1.17
      RC00004
      RC00064
    2.3.1.18
      RC00004
      RC00041
    2.3.1.19
      RC00004
      RC02816
    2.3.1.20
      RC00004
      RC00041
    2.3.1.21
      RC00004
      RC00037
      RC02816
    2.3.1.22
      RC00004
      RC00037
      RC00041
    2.3.1.23
      RC00004
      RC00037
    2.3.1.24
      RC00004
      RC00064
    2.3.1.25
      RC00004
      RC00037
    2.3.1.26
      RC00004
      RC00055
    2.3.1.27
      RC00004
      RC00041
    2.3.1.28
      RC00004
      RC00041
    2.3.1.29
      RC00004
      RC00394
    2.3.1.30
      RC00004
      RC00041
    2.3.1.31
      RC00004
      RC00041
    2.3.1.32
      RC00096
    2.3.1.33
      RC00004
      RC00064
    2.3.1.34
      RC00004
      RC00064
    2.3.1.35
      RC00064
    2.3.1.36
      RC00004
      RC00064
    2.3.1.37
      RC00004
      RC02815
    2.3.1.38
      RC00004
      RC00039
      RC02857
    2.3.1.39
      RC00004
      RC00039
      RC02727
    2.3.1.40
      RC00039
      RC00041
    2.3.1.41
      RC00039
      RC02728
      RC02729
      RC02888
    2.3.1.42
      RC00004
      RC00041
    2.3.1.43
      RC00037
      RC00055
    2.3.1.44
      RC00004
      RC00055
    2.3.1.45
      RC00041
    2.3.1.46
      RC00004
      RC00041
    2.3.1.47
      RC00004
      RC00039
      RC02725
    2.3.1.48
      RC00004
      RC00096
    2.3.1.49
      RC00004
    2.3.1.50
      RC00004
      RC02725
      RC02849
    2.3.1.51
      RC00004
      RC00037
      RC00039
    2.3.1.52
      RC00004
      RC00041
    2.3.1.53
      RC00004
      RC00064
    2.3.1.54
      RC00004
      RC01181
      RC02742
      RC02833
    2.3.1.56
      RC01050
      RC01112
    2.3.1.57
      RC00004
      RC00096
    2.3.1.58
      RC00004
      RC00096
    2.3.1.59
      RC00004
      RC00166
    2.3.1.60
      RC00004
      RC00166
    2.3.1.61
      RC00004
      RC02727
    2.3.1.62
      RC00004
      RC00041
    2.3.1.63
      RC00004
      RC00037
    2.3.1.64
      RC00004
      RC00096
    2.3.1.65
      RC00004
      RC00096
      RC02867
    2.3.1.66
      RC00004
      RC00064
    2.3.1.67
      RC00004
      RC00037
    2.3.1.68
      RC00004
      RC00064
    2.3.1.69
      RC00004
      RC00055
      RC00339
    2.3.1.71
      RC00004
      RC00096
      RC02865
    2.3.1.72
      RC00055
    2.3.1.73
      RC00037
      RC00055
    2.3.1.74
      RC00004
      RC02726
    2.3.1.75
      RC00004
      RC00041
    2.3.1.76
      RC00004
      RC00041
    2.3.1.77
      RC00041
      RC00055
    2.3.1.78
      RC00004
      RC00166
    2.3.1.79
      RC00004
      RC00041
    2.3.1.80
      RC00004
      RC00064
    2.3.1.81
      RC00004
      RC00166
    2.3.1.82
      RC00004
      RC00096
    2.3.1.83
      RC00037
      RC00041
    2.3.1.84
      RC00004
      RC00339
    2.3.1.85
      RC00004
      RC00014
      RC00029
      RC00039
      RC00052
      RC00076
      RC00117
      RC00831
      RC01095
      RC02727
      RC02728
      RC02729
      RC02857
      RC02888
    2.3.1.86
      RC00004
      RC00029
      RC00039
      RC00052
      RC00076
      RC00117
      RC00831
      RC01095
      RC02727
      RC02728
      RC02729
      RC02857
      RC02888
    2.3.1.87
      RC00004
      RC00096
    2.3.1.89
      RC00004
      RC01136
    2.3.1.90
      RC00041
      RC00055
    2.3.1.91
      RC00041
      RC00055
      RC02879
    2.3.1.92
      RC00037
      RC00055
      RC02879
    2.3.1.93
      RC00004
      RC00055
    2.3.1.94
      RC00004
      RC02825
      RC02826
      RC02828
      RC02829
      RC02830
      RC02831
    2.3.1.95
      RC00004
      RC02855
    2.3.1.97
      RC00004
      RC00096
    2.3.1.98
      RC00037
      RC00055
    2.3.1.99
      RC00004
      RC00055
      RC02864
    2.3.1.100
      RC00004
      RC00041
    2.3.1.101
      RC00197
      RC00870
      RC02881
    2.3.1.102
      RC00004
      RC00865
    2.3.1.103
      RC00055
    2.3.1.105
      RC00004
      RC00037
    2.3.1.106
      RC00004
      RC00037
    2.3.1.107
      RC00004
      RC00055
    2.3.1.108
      RC00004
      RC00096
    2.3.1.109
      RC00004
      RC00064
    2.3.1.110
      RC00004
      RC00096
    2.3.1.111
      RC00039
      RC03439
    2.3.1.112
      RC00004
      RC00064
    2.3.1.113
      RC00004
      RC00416
    2.3.1.114
      RC00004
      RC00416
    2.3.1.115
      RC00004
      RC00041
    2.3.1.116
      RC00004
      RC00041
    2.3.1.117
      RC00004
      RC01136
    2.3.1.118
      RC00004
      RC01050
    2.3.1.121
      RC00004
      RC00037
    2.3.1.122
      RC00041
    2.3.1.123
      RC00004
      RC00041
    2.3.1.125
      RC00004
      RC00041
    2.3.1.126
      RC00004
      RC00037
    2.3.1.127
      RC00004
      RC00352
    2.3.1.129
      RC00039
      RC00055
    2.3.1.130
      RC00004
      RC00037
    2.3.1.131
      RC00004
    2.3.1.132
      RC00004
    2.3.1.133
      RC00004
      RC00055
      RC02864
    2.3.1.134
      RC00041
    2.3.1.135
      RC00041
    2.3.1.136
      RC00004
      RC00037
      RC00041
    2.3.1.137
      RC00004
      RC00037
    2.3.1.138
      RC00004
      RC00096
    2.3.1.139
      RC00004
      RC00055
    2.3.1.140
      RC00004
      RC00037
    2.3.1.141
      RC00039
      RC00041
    2.3.1.142
      RC00004
      RC00041
    2.3.1.143
      RC00055
    2.3.1.144
      RC00004
      RC00416
    2.3.1.145
      RC00004
      RC01045
    2.3.1.146
      RC00004
      RC02855
    2.3.1.147
      RC00037
    2.3.1.148
      RC00037
    2.3.1.149
      RC00037
    2.3.1.150
      RC00004
      RC00055
    2.3.1.151
      RC00004
    2.3.1.152
      RC00041
      RC00055
      RC00339
      RC00461
    2.3.1.153
      RC00004
      RC00041
    2.3.1.155
      RC00004
      RC00326
    2.3.1.156
      RC00004
    2.3.1.157
      RC00004
      RC00166
    2.3.1.158
      RC00037
      RC00041
    2.3.1.159
      RC00004
      RC02952
    2.3.1.160
      RC00004
      RC01648
    2.3.1.161
      RC00003
      RC00004
      RC00039
    2.3.1.162
      RC00004
      RC00055
    2.3.1.163
      RC00004
      RC00055
    2.3.1.164
      RC00004
      RC00090
      RC02908
    2.3.1.165
      RC00004
    2.3.1.166
      RC00004
      RC00055
    2.3.1.167
      RC00004
      RC00055
    2.3.1.168
      RC00004
      RC02727
      RC02870
    2.3.1.169
      RC00004
      RC00113
      RC01144
      RC02963
      RC02964
      RC02977
    2.3.1.170
      RC00004
      RC02726
    2.3.1.171
      RC00004
      RC00041
    2.3.1.172
      RC00004
      RC00041
    2.3.1.173
      RC00004
      RC00041
    2.3.1.174
      RC00004
      RC00326
    2.3.1.175
      RC00004
      RC00041
    2.3.1.176
      RC00004
      RC00326
      RC00405
      RC02725
      RC02728
    2.3.1.177
      RC00004
    2.3.1.178
      RC00004
      RC00096
    2.3.1.179
      RC00039
      RC02728
      RC02729
      RC02888
    2.3.1.180
      RC00004
      RC02729
      RC02888
    2.3.1.181
      RC00039
      RC00992
      RC02867
    2.3.1.183
      RC00004
      RC00064
    2.3.1.184
      RC00021
      RC00039
    2.3.1.185
      RC00004
      RC00055
    2.3.1.186
      RC00004
      RC00055
    2.3.1.187
      RC00012
      RC00014
    2.3.1.188
      RC00004
      RC00041
    2.3.1.189
      RC00004
      RC00064
    2.3.1.190
      RC00004
      RC02641
      RC03587
    2.3.1.191
      RC00039
      RC00166
    2.3.1.192
      RC00004
      RC00096
      RC02867
    2.3.1.194
      RC00004
    2.3.1.195
      RC00004
      RC00041
    2.3.1.196
      RC00004
      RC00041
    2.3.1.197
      RC00004
      RC00166
    2.3.1.198
      RC00004
      RC00037
    2.3.1.199
      RC00004
      RC00039
      RC02728
      RC02888
      RC02997
    2.3.1.201
      RC00004
      RC00166
    2.3.1.202
      RC00004
      RC00166
    2.3.1.203
      RC00004
      RC00166
    2.3.1.205
      RC00004
      RC00055
    2.3.1.206
      RC00004
    2.3.1.207
      RC00004
    2.3.1.208
      RC00004
    2.3.1.209
      RC00004
      RC00166
    2.3.1.210
      RC00004
      RC00166
    2.3.1.211
      RC00004
    2.3.1.212
      RC00004
    2.3.1.213
      RC00041
      RC00055
    2.3.1.214
      RC00004
      RC00055
    2.3.1.215
      RC00004
      RC00041
    2.3.1.216
      RC00004
    2.3.1.217
      RC00004
      RC02970
    2.3.1.218
      RC00004
      RC02955
    2.3.1.219
      RC00004
      RC02970
      RC02998
    2.3.1.220
      RC00004
    2.3.1.221
      RC00004
      RC00039
    2.3.1.222
      RC00004
      RC02816
    2.3.1.223
      RC00004
      RC00326
      RC03003
    2.3.1.224
      RC00004
      RC00041
    2.3.1.225
      RC00004
    2.3.1.226
      RC00004
      RC03182
    2.3.1.227
      RC00004
      RC00166
    2.3.1.228
      RC00004
      RC00021
    2.3.1.229
      RC00004
      RC00021
    2.3.1.230
      RC00004
    2.3.1.231
      RC00003
      RC00745
    2.3.1.232
      RC00004
      RC00461
    2.3.1.233
      RC00004
    2.3.1.234
      RC00070
      RC00416
    2.3.1.235
      RC00004
      RC00039
      RC02496
      RC02931
      RC02932
      RC02947
    2.3.1.236
      RC00004
    2.3.1.237
      RC00004
    2.3.1.238
      RC00055
    2.3.1.239
      RC00004
      RC02829
      RC02830
      RC02831
      RC02910
      RC02911
      RC02915
    2.3.1.240
      RC00004
      RC02828
      RC02829
      RC02830
      RC02910
      RC02911
      RC02915
      RC03330
    2.3.1.241
      RC00037
      RC00039
    2.3.1.242
      RC00037
      RC00039
    2.3.1.243
      RC00037
      RC00039
    2.3.1.244
      RC00039
    2.3.1.245
      RC00004
      RC03384
    2.3.1.246
      RC00004
      RC02933
    2.3.1.247
      RC02728
      RC03199
    2.3.1.248
      RC00004
      RC03386
    2.3.1.249
      RC00004
      RC03386
    2.3.1.250
      RC00004
      RC00041
    2.3.1.251
      RC00037
      RC00041
    2.3.1.252
      RC00039
      RC03439
    2.3.1.253
      RC00004
    2.3.1.263
      RC00004
      RC00284
    2.3.1.264
      RC00096
    2.3.1.265
      RC00004
      RC00041
    2.3.1.266
      RC00004
      RC00064
    2.3.1.267
      RC00004
      RC00064
    2.3.1.268
      RC00004
      RC00041
    2.3.1.270
      RC00039
    2.3.1.271
      RC00004
      RC00064
    2.3.1.272
      RC00801
    2.3.1.273
      RC00004
      RC00041
    2.3.1.274
      RC00039
    2.3.1.275
      RC00041
      RC03568
    2.3.1.276
      RC00004
      RC00166
    2.3.1.277
      RC00039
      RC00041
    2.3.1.278
      RC00004
      RC00055
    2.3.1.279
      RC00004
      RC00055
    2.3.1.280
      RC00096
    2.3.1.285
      RC00055
    2.3.1.286
      RC00033
      RC00096
    2.3.1.288
      RC00004
      RC00055
    2.3.1.291
      RC00004
      RC00064
    2.3.1.293
      RC00039
      RC02728
      RC02888
    2.3.1.294
      RC00039
      RC02888
    2.3.1.297
      RC00004
      RC00064
    2.3.1.298
      RC00004
      RC00064
    2.3.1.299
      RC00004
      RC00064
    2.3.1.300
      RC00004
    2.3.1.301
      RC00004
      RC02888
    2.3.1.302
      RC00004
    2.3.1.304
      RC00004
    2.3.1.306
      RC00004
      RC00096
    2.3.1.310
      RC00004
      RC01428
      RC02904
    2.3.1.315
      RC00014
      RC01438
    2.3.1.320
      RC00004
      RC00055
    2.3.1.321
      RC00004
      RC00064
    2.3.1.323
      RC00041
    2.3.1.325
      RC03590
    2.3.1.326
      RC03590
    2.3.1.334
      RC00004
      RC00055
    2.3.1.338
      RC00096
    2.3.1.-
      RC00004
      RC00029
      RC00037
      RC00039
      RC00041
      RC00052
      RC00055
      RC00064
      RC00076
      RC00096
      RC00117
      RC00166
      RC00284
      RC00326
      RC00405
      RC00831
      RC01095
      RC01136
      RC01428
      RC02725
      RC02727
      RC02728
      RC02729
      RC02857
      RC02867
      RC02888
      RC02898
      RC02904
      RC02931
      RC02932
      RC02947
      RC03562
      RC03595
  2.3.2 Aminoacyltransferases
    2.3.2.1
      RC00064
    2.3.2.2
      RC00064
      RC00090
      RC00096
    2.3.2.3
      RC00041
      RC00055
    2.3.2.5
      RC01060
    2.3.2.6
      RC00055
      RC00064
    2.3.2.8
      RC00055
      RC00064
    2.3.2.9
      RC00962
      RC00992
    2.3.2.10
      RC00055
      RC00096
    2.3.2.11
      RC00041
      RC00055
    2.3.2.12
      RC00055
      RC00064
    2.3.2.13
      RC00992
    2.3.2.14
      RC00064
    2.3.2.15
      RC00064
      RC00096
    2.3.2.16
      RC00055
      RC00096
    2.3.2.17
      RC00055
      RC00096
    2.3.2.18
      RC00055
      RC00096
    2.3.2.19
      RC00039
      RC00166
    2.3.2.20
      RC00055
    2.3.2.21
      RC00055
    2.3.2.22
      RC00055
    2.3.2.28
      RC00039
    2.3.2.29
      RC00064
    2.3.2.30
      RC00039
      RC00064
    2.3.2.35
      RC00096
    2.3.2.-
      RC00055
      RC00064
      RC00090
      RC00096
      RC00141
  2.3.3 Acyl groups converted into alkyl groups on transfer
    2.3.3.1
      RC00004
      RC00067
    2.3.3.2
      RC00004
      RC00406
    2.3.3.3
      RC00004
      RC00067
    2.3.3.4
      RC00004
      RC00406
    2.3.3.5
      RC00004
      RC00067
      RC00406
      RC02827
    2.3.3.6
      RC00004
      RC00067
      RC02754
    2.3.3.7
      RC00004
      RC00311
    2.3.3.8
      RC00004
      RC00067
    2.3.3.9
      RC00004
      RC00308
      RC02747
    2.3.3.10
      RC00004
      RC00503
    2.3.3.11
      RC00004
      RC00308
    2.3.3.12
      RC00004
      RC00311
    2.3.3.13
      RC00004
      RC00470
      RC02754
    2.3.3.14
      RC00004
      RC00067
      RC02754
    2.3.3.15
      RC02903
      RC02909
    2.3.3.16
      RC00004
      RC00067
    2.3.3.17
      RC00004
      RC00067
    2.3.3.18
      RC00004
      RC00067
    2.3.3.19
      RC00004
      RC00067
    2.3.3.20
      RC00004
    2.3.3.21
      RC00004
      RC01205
    2.3.3.-
      RC00004
      RC00067
      RC02340
  2.3.- Acyltransferases
    2.3.-.-
      RC00004
      RC00064
2.4 Glycosyltransferases
  2.4.1 Hexosyltransferases
    2.4.1.4
      RC00028
    2.4.1.5
      RC00028
    2.4.1.7
      RC00028
    2.4.1.8
      RC00049
    2.4.1.9
      RC00077
      RC00247
    2.4.1.10
      RC00077
    2.4.1.11
      RC00005
    2.4.1.12
      RC00005
    2.4.1.13
      RC00005
      RC00028
      RC01800
      RC02748
    2.4.1.14
      RC00005
      RC00028
      RC02748
    2.4.1.15
      RC00005
      RC00049
      RC02748
    2.4.1.16
      RC00005
    2.4.1.17
      RC00005
      RC00033
      RC00049
      RC00059
      RC00078
      RC00171
      RC00397
      RC00523
      RC00529
      RC00708
      RC02748
    2.4.1.20
      RC00049
    2.4.1.21
      RC00005
    2.4.1.22
      RC00005
      RC00049
      RC02748
    2.4.1.23
      RC00005
      RC00059
    2.4.1.25
      RC00049
    2.4.1.29
      RC00005
    2.4.1.31
      RC00049
    2.4.1.32
      RC00005
      RC00049
    2.4.1.33
      RC00005
    2.4.1.34
      RC00005
    2.4.1.35
      RC00005
      RC00171
    2.4.1.36
      RC00005
      RC00049
    2.4.1.37
      RC00005
      RC00049
    2.4.1.38
      RC00005
      RC00049
    2.4.1.39
      RC00005
      RC00049
    2.4.1.40
      RC00005
      RC00049
    2.4.1.41
      RC00005
    2.4.1.43
      RC00005
      RC00049
    2.4.1.44
      RC00005
    2.4.1.46
      RC00005
      RC00059
    2.4.1.47
      RC00005
      RC00059
    2.4.1.48
      RC00005
    2.4.1.50
      RC00005
      RC00397
    2.4.1.53
      RC00005
      RC00397
    2.4.1.54
      RC00005
    2.4.1.56
      RC00005
    2.4.1.58
      RC00005
    2.4.1.60
      RC00005
      RC00049
    2.4.1.62
      RC00005
      RC00049
    2.4.1.63
      RC00005
      RC00262
    2.4.1.64
      RC00049
    2.4.1.65
      RC00005
      RC00049
    2.4.1.66
      RC00005
      RC00049
    2.4.1.67
      RC00049
      RC00059
    2.4.1.69
      RC00005
      RC00049
    2.4.1.70
      RC00005
      RC00397
    2.4.1.71
      RC00005
      RC00440
    2.4.1.73
      RC00005
    2.4.1.74
      RC00005
    2.4.1.78
      RC00005
    2.4.1.79
      RC00005
      RC00049
    2.4.1.80
      RC00005
      RC00059
    2.4.1.81
      RC00005
      RC00171
    2.4.1.82
      RC00049
      RC00059
    2.4.1.83
      RC00005
    2.4.1.85
      RC00005
      RC00262
      RC00397
    2.4.1.86
      RC00005
      RC00049
    2.4.1.87
      RC00005
      RC00049
    2.4.1.88
      RC00005
      RC00049
    2.4.1.90
      RC00005
      RC00049
    2.4.1.91
      RC00005
      RC00171
    2.4.1.92
      RC00005
      RC00049
    2.4.1.94
      RC00005
      RC00482
    2.4.1.96
      RC00005
      RC00059
    2.4.1.99
      RC00077
      RC00247
    2.4.1.100
      RC00247
    2.4.1.102
      RC00005
      RC00059
    2.4.1.103
      RC00005
      RC00171
    2.4.1.104
      RC00005
      RC00171
    2.4.1.105
      RC00005
      RC00049
    2.4.1.106
      RC00005
      RC00049
    2.4.1.109
      RC00005
      RC00059
      RC00397
    2.4.1.110
      RC00005
      RC00049
    2.4.1.111
      RC00005
      RC00171
    2.4.1.113
      RC00005
    2.4.1.114
      RC00005
      RC00171
    2.4.1.115
      RC00005
      RC00171
    2.4.1.116
      RC00005
      RC00171
    2.4.1.117
      RC00005
    2.4.1.118
      RC00005
      RC00063
      RC00122
    2.4.1.120
      RC00005
      RC00523
    2.4.1.121
      RC00005
      RC00523
    2.4.1.122
      RC00005
      RC00049
    2.4.1.123
      RC00005
      RC00049
      RC02748
    2.4.1.125
      RC00028
    2.4.1.126
      RC00005
      RC00171
      RC00523
    2.4.1.127
      RC00005
      RC00049
    2.4.1.128
      RC00005
      RC00171
    2.4.1.132
      RC00005
      RC00049
    2.4.1.135
      RC00005
      RC00049
    2.4.1.136
      RC00005
      RC00523
    2.4.1.137
      RC00005
      RC00397
    2.4.1.138
      RC00005
      RC00049
    2.4.1.139
      RC01776
    2.4.1.141
      RC00005
      RC00049
    2.4.1.142
      RC00005
      RC00049
    2.4.1.143
      RC00005
      RC00049
    2.4.1.144
      RC00005
      RC00049
    2.4.1.145
      RC00005
      RC00049
    2.4.1.146
      RC00005
      RC00049
    2.4.1.147
      RC00005
      RC00049
    2.4.1.148
      RC00005
      RC00059
    2.4.1.149
      RC00005
      RC00049
    2.4.1.150
      RC00005
      RC00059
    2.4.1.152
      RC00005
      RC00049
    2.4.1.155
      RC00005
      RC00059
    2.4.1.156
      RC00005
      RC00049
    2.4.1.158
      RC00005
      RC00397
    2.4.1.159
      RC00005
      RC00059
    2.4.1.160
      RC00005
      RC00059
    2.4.1.162
      RC00077
    2.4.1.165
      RC00049
    2.4.1.166
      RC00049
      RC00059
    2.4.1.167
      RC00005
      RC00059
    2.4.1.170
      RC00005
      RC00171
    2.4.1.171
      RC00005
      RC00059
    2.4.1.172
      RC00005
      RC00171
    2.4.1.173
      RC00005
      RC00049
    2.4.1.175
      RC00005
      RC00049
    2.4.1.176
      RC00005
      RC00049
    2.4.1.177
      RC00005
      RC00523
    2.4.1.178
      RC00005
      RC00262
      RC00397
    2.4.1.179
      RC00005
      RC00049
    2.4.1.180
      RC00005
      RC00049
    2.4.1.181
      RC00005
      RC00171
    2.4.1.182
      RC00005
      RC00059
    2.4.1.183
      RC00005
    2.4.1.184
      RC00059
    2.4.1.185
      RC00005
      RC00171
    2.4.1.186
      RC00005
      RC00171
    2.4.1.187
      RC00005
      RC00049
    2.4.1.188
      RC00005
      RC00049
    2.4.1.189
      RC00005
      RC00171
    2.4.1.190
      RC00005
      RC00049
    2.4.1.191
      RC00005
      RC00171
    2.4.1.192
      RC00005
      RC00049
    2.4.1.193
      RC00005
      RC00049
    2.4.1.194
      RC00005
      RC00171
    2.4.1.195
      RC00005
      RC00882
    2.4.1.196
      RC00005
      RC00033
    2.4.1.198
      RC00005
      RC00049
    2.4.1.199
      RC00005
      RC00059
    2.4.1.201
      RC00005
      RC00049
    2.4.1.202
      RC00005
      RC00049
    2.4.1.203
      RC00005
      RC00059
    2.4.1.205
      RC00005
      RC00059
    2.4.1.206
      RC00005
      RC00049
    2.4.1.208
      RC00005
      RC00049
    2.4.1.209
      RC00005
      RC00171
    2.4.1.210
      RC00005
      RC00397
    2.4.1.211
      RC00049
    2.4.1.212
      RC00005
    2.4.1.213
      RC00005
      RC00397
    2.4.1.215
      RC00005
      RC00059
    2.4.1.216
      RC00049
    2.4.1.217
      RC00005
      RC00397
      RC02748
    2.4.1.218
      RC00005
      RC00171
    2.4.1.219
      RC00005
      RC00049
    2.4.1.220
      RC00005
      RC00171
    2.4.1.223
      RC00005
      RC00049
    2.4.1.224
      RC00005
      RC00049
    2.4.1.225
      RC00005
      RC00049
    2.4.1.226
      RC00005
      RC00049
    2.4.1.227
      RC00005
      RC00049
    2.4.1.228
      RC00005
      RC00049
    2.4.1.230
      RC00049
    2.4.1.231
      RC00049
    2.4.1.234
      RC00005
      RC00171
    2.4.1.236
      RC00005
      RC00049
    2.4.1.237
      RC00005
      RC00171
    2.4.1.238
      RC00005
      RC00171
    2.4.1.239
      RC00005
      RC00049
    2.4.1.240
      RC00005
      RC00049
    2.4.1.241
      RC00005
      RC00059
    2.4.1.242
      RC00005
    2.4.1.245
      RC00005
      RC00049
      RC02748
    2.4.1.246
      RC00005
      RC00028
    2.4.1.247
      RC00049
    2.4.1.249
      RC00005
      RC00171
      RC01684
    2.4.1.250
      RC00005
      RC00049
    2.4.1.251
      RC00005
      RC00049
    2.4.1.252
      RC00005
      RC00049
    2.4.1.253
      RC00005
      RC00171
    2.4.1.254
      RC00005
      RC00049
    2.4.1.255
      RC00005
      RC00059
      RC00397
    2.4.1.262
      RC00005
      RC00049
    2.4.1.263
      RC00005
      RC00523
    2.4.1.264
      RC00005
      RC00049
    2.4.1.266
      RC00005
      RC00397
    2.4.1.268
      RC00005
      RC00397
    2.4.1.269
      RC00005
      RC00397
    2.4.1.270
      RC00005
      RC00049
    2.4.1.271
      RC00005
      RC00523
    2.4.1.272
      RC00005
      RC00049
    2.4.1.273
      RC00005
      RC00049
    2.4.1.274
      RC00005
      RC00049
    2.4.1.276
      RC00005
      RC01992
    2.4.1.277
      RC00005
